MNXR131622: nucleoside deoxyribosyltransferase

Reaction: 2'-deoxyguanosine (MNXM647) + cytosine (MNXM761) = 2'-deoxycytidine (MNXM704) + guanine (MNXM733114)
Mass and charge balanced.
Compounds:
- 2'-deoxyguanosine (MNXM647; chebi:17172), C10H13N5O4, charge 0, SMILES NC1=NC2=C(N=CN2[C@H]2C[C@H](O)[C@@H](CO)O2)C(=O)N1
- cytosine (MNXM761; chebi:16040), C4H5N3O, charge 0, SMILES NC1=NC(=O)NC=C1
- 2'-deoxycytidine (MNXM704; chebi:15698), C9H13N3O4, charge 0, SMILES NC1=NC(=O)N([C@H]2C[C@H](O)[C@@H](CO)O2)C=C1
- guanine (MNXM733114; chebi:16235), C5H5N5O, charge 0, SMILES NC1=NC2=C(N=CN2)C(=O)N1
EC numbers: 2.4.2.6 (nucleoside deoxyribosyltransferase)

The same reaction in each source database:
- SABIO-RK 12946: Cytosine + Deoxyguanosine = Guanine + 2'-Deoxycytidine
